Target: GABAA receptor α6 subunit
Class: ligand-gated ion channel
Family: GABAA receptors
Genes: human GABRA6; mouse Gabra6; rat Gabra6

Ligands:
1. Endogenous: 5α-pregnan-3α-ol-20-one (allosteric modulator, potentiation, non-selective; human)
2. Endogenous: Zn2+ (allosteric modulator, inhibition, non-selective; human)
3. Endogenous: tetrahydrodeoxycorticosterone (allosteric modulator, potentiation, non-selective; human)
4. Approved drug: amiloride (allosteric modulator, antagonist, selective; human; PMID 30275042)
5. Approved drug: cenobamate (allosteric modulator, positive; pEC50 4.2; human; PMID 32325146)
6. Approved drug: flumazenil (allosteric modulator, partial agonist, non-selective; pKi 6.8; human; low affinity; PMID 30275042)
7. Approved drug: furosemide (allosteric modulator, antagonist, selective; human; PMID 30275042)
8. CGS8216 (agonist, inverse agonist; pKi 7.8; human)
9. [3H]muscimol (agonist, full agonist, non-selective; human)
10. gaboxadol (agonist, non-selective; human)
11. isoguvacine (agonist, full agonist, non-selective; human)
12. isonipecotic acid (agonist, full agonist, selective; human; relatively high efficacy, relatively selective)
13. muscimol (agonist, full agonist, non-selective; human)
14. piperidine-4-sulphonic acid (agonist, full agonist, non-selective; human; low efficacy)
15. LAU159 (allosteric modulator, full agonist, selective; human; α-β site; PMID 30275042, 35017178)
16. LAU463 (allosteric modulator, full agonist, selective; human; α-β site; PMID 30275042, 35017178)
17. PZ-II-029 (allosteric modulator, full agonist, selective; human; α-β site; PMID 30275042, 35017178)
18. Ro15-4513 (allosteric modulator, full agonist, selective; human)
19. [11C]flumazenil (allosteric modulator, partial agonist, non-selective; human; low affinity)
20. [18F]fluoroethylflumazenil (allosteric modulator, non-selective; human)
21. [3H]CGS8216 (allosteric modulator, mixed, non-selective; human; agonist and antagonist)
22. [3H]Ro154513 (allosteric modulator, full agonist, non-selective; human)
23. bretazenil (allosteric modulator, full agonist, non-selective; human; PMID 20303942)
24. [3H]gabazine (antagonist, non-selective; human)
25. bicuculline (antagonist; human)
26. gabazine (antagonist; human)
27. TBPS (channel blocker, non-selective; human)
28. [35S]TBPS (channel blocker, non-selective; human)
29. picrotoxin (channel blocker, non-selective; human)